Cells behaving badly: a theoretical model for the Fas/FasL system in tumour immunology (CellML model, repository ModelEngineering/ExplorerSB)

Publication: PMID 12208611

This CellML version of the model runs in PCEnv and COR to recreate the published results shown in figure 2 of the original paper. The units have been checked and they are consistent. We would like to thank the author of the original model, Steven Webb, for making the original source code available to us.
The host immune response to a tumour can be divided into two basic, overlapping stages: the first is a phase of cell to cell recognition and interaction between the host lymphocytes and the target tumour cells, and this is followed by a stage of lymphocyte mediated killing of the tumour cells by apoptosis. However, in an evolutionary arms race between the host immune system and the tumour, some tumour cells have developed various strategies to evade both stages of the host immune response.
One of these strategies is for tumour cells to kill activated lymphocytes through their synthesis and secretion of the death ligand, FasL. This ligand binds to the death receptor Fas (also known as CD95) which is expressed on the surface of the activated lymphocytes, and this interaction triggers the apoptotic pathway in the lymphocyte. The binding of Fas and FasL can be controlled, at least in part, by the cleavage of FasL into a smaller, less cytotoxic, soluble form (sFasL) by matrix metalloproteinases (MMP). In addition, certain cells are able to secrete sFasL by alternate splicing of Fas mRNA transcripts. In combination, both these phenomena can lead to the down-regulation of the immune response.
Tumour-immune cell dynamics have been the subject of several theoretical studies. In the paper described here, Steven Webb, Jonathan Sherratt and Reginald Fish have developed a mathematical model of the Fas/FasL system to investigate Fas-FasL binding and the induction of lymphocyte apoptosis in the process of tumour-induced immunosupression. Model simulations demonstrate how the constitutive expression of FasL by tumour cells is a potential mechanism of immune evasion, and the model predicts that sFasL can act as an inhibitor of the Fas death signal. In addition the model considers the enzymatic cleavage of FasL into sFasL, and predicts that the inhibition of MMP cleavage activity causes Fas sensitive lymphocytes to undergo Fas-mediated apoptosis faster than the Fas-resistant tumour cells.
The model consists of a set of ordinary differential equations which represent the binding of Fas and FasL for each cell type.
The complete original paper reference is cited below:
Cells behaving badly: a theoretical model for the Fas/FasL system in tumour immunology, Steven D. Webb, Jonathan A. Sherratt and Reginald G. Fish, 2002, Mathematical Biosciences , 179, 113-129. (Full text and PDF versions of the article are available to journal subscribers on the Mathematical Biosciences website.) PubMed ID: 12208611

Component T
  values: T = 500 cell ml
  d(T)/dtime = -1 * k1 * m * T * Lm * RT
Component LT
  values: LT = 0 molecule cell
  d(LT)/dtime = k2 * T * m - (k3 * LT + k4 * LT + k5 * m * T * LT * Rm)
Component RT
  values: RT = 10000 molecule cell
  d(RT)/dtime = k6 - (k7 * RT + 1 * k8 * RT * SL)
Component m
  values: m = 500 cell ml
  d(m)/dtime = -1 * k1 * m * T * LT * Rm
Component Lm
  values: Lm = 1000 molecule cell
  d(Lm)/dtime = k10 - (k3 * Lm + k4 * Lm + k5 * m * T * Lm * RT)
Component Rm
  values: Rm = 1000 molecule cell
  d(Rm)/dtime = k6 - (k7 * Rm + 1 * k8 * Rm * SL)
Component SL
  values: SL = 0 molecule ml
  d(SL)/dtime = k3 * (Lm * m + LT * T) - (k11 * SL + 1 * k9 * (Rm * m + RT * T) * SL)
Component model_parameters
  values: k1 = 8.38e-10 cell per ml molecule2 hour, k2 = 0.006 molecule ml2 per cell3 hour, k3 = 5.9413 per hour, k4 = 0.35 per hour, k5 = 2.52e-09 ml2 per cell molecule hour, k6 = 2244 molecule per cell hour, k7 = 0.35 per hour, k8 = 1.92e+10 per molar per minute, k9 = 8.73e+09 per molar per minute, k10 = 3110 molecule per cell hour, k11 = 13.9 per hour